Curated chemical-gene interactions, Comparative Toxicogenomics Database
Organism: Rattus norvegicus

Effects on cell and tissue processes:
- [methylmercuric chloride affects carbohydrate metabolic process] which results in increased abundance of the compound, in Feces (PMID 31918252)

Compound: Cellobiose (MeSH D002475)
